slc2a10 (ZFIN:ZDB-GENE-080204-6)
Organism: Danio rerio
Type: Gene Ontology causal activity model

Annotated activities:
- slc2a10 acts causally upstream of or within circulatory system development [PMID 22116938]
- slc2a10 acts causally upstream of or within notochord development [PMID 22116938]